Ambazone (INN)
KEGG drug D07376
Also called: Faringosept (TN)

## Properties
* Formula: C8H11N7S
* Exact mass: 237.0797
* Mol weight: 237.29

## Efficacy
* Antiseptic, Desinfectant

## Classification
* Anatomical Therapeutic Chemical (ATC) classification > R RESPIRATORY SYSTEM > R02 THROAT PREPARATIONS > R02A THROAT PREPARATIONS > R02AA Antiseptics > R02AA01 Ambazone

## Comment
* ATC code: R02AA01

## Cross-references
* CAS: 6011-12-7
* PubChem: 51091712
* LigandBox: D07376
* J-GLOBAL: J244.861K
